Metaphyseal dysplasias
KEGG disease H00479
Category: Congenital malformation

Metaphyseal dysplasias are very rare skeletal disorders with short limb/short stature phenotypes. Defects in metaphyseal development leads to enlarged metaphyses of long bones that tend to fracture in these diseases.

[Genes]
(MCDS) COL10A1 (collagen type X alpha 1 chain)
(CHH) RMRP (RNA component of mitochondrial RNA processing endoribonuclease)
(MCDJ) PTH1R (parathyroid hormone 1 receptor)
(PYL) SFRP4 (secreted frizzled related protein 4)
(MANDP1) MMP13 (matrix metallopeptidase 13)
(MANDP2) MMP9 (matrix metallopeptidase 9)

[Pathways]
Wnt signaling pathway (hsa04310)

[Networks]
WNT signaling (nt06505)

[Subgroups]
Metaphyseal dysplasia, Schmid type
Metaphyseal dysplasia, McKusik type
Metaphyseal dysplasia, Jansen type (MCDJ)
Metaphyseal dysplasia, Pyle type (PYL)
Shwachman-Bodian-Diamond syndrome
Metaphyseal anadysplasia (MANDP)
Metaphyseal dysplasia without hypotrichosis

[Classification]
Human diseases in ICD-11 classification > 20 Developmental anomalies > Multiple developmental anomalies or syndromes > LD24  Syndromes with skeletal anomalies as a major feature
Pathway-based classification of diseases > Signal transduction > nt06505  WNT signaling

[Cross-references]
ICD-11: LD24.7
ICD-10: Q78.5 Q78.8
MeSH: C536252
OMIM: 156500 250250 156400 265900 602111 613073

[References]
Maroteaux P et al. Metaphyseal anadysplasia: a metaphyseal dysplasia of early onset with radiological regression and benign course. Am J Med Genet 39:4-10 (1991) PMID:1867263
Nishimura G et al. Metaphyseal anadysplasia: evidence of genetic heterogeneity. PMID:9916842
Kozlowski K et al. Metaphyseal chondrodysplasia, type Jansen. Australas Radiol 43:544-7 (1999) doi:10.1046/j.1440-1673.1999.00729.x
Cohen MM Jr. Some chondrodysplasias with short limbs: molecular perspectives. Am J Med Genet 112:304-13 (2002) doi:10.1002/ajmg.10780
Warman ML et al. A type X collagen mutation causes Schmid metaphyseal chondrodysplasia. Nat Genet 5:79-82 (1993) PMID:8220429 [MCDS]
Hirose Y et al. Identification of novel RMRP mutations and specific founder haplotypes in Japanese patients with cartilage-hair hypoplasia. J Hum Genet 51:706-10 (2006) PMID:16832578 [CHH]
Schipani E et al. A constitutively active mutant PTH-PTHrP receptor in Jansen-type metaphyseal chondrodysplasia. Science 268:98-100 (1995) PMID:7701349 [MCDJ]
Kiper POS et al. Cortical-Bone Fragility--Insights from sFRP4 Deficiency in Pyle's Disease. N Engl J Med 374:2553-2562 (2016) PMID:27355534 [PYL]
Lausch E et al. Mutations in MMP9 and MMP13 determine the mode of inheritance and the clinical spectrum of metaphyseal anadysplasia. Am J Hum Genet 85:168-78 (2009) PMID:19615667 [MANDP1 MANDP2]
